A KEGG ortholog group

Functional classification:
- KEGG Orthology (KO) > Brite Hierarchies > Protein families: metabolism > Lipid biosynthesis proteins
- Lipid biosynthesis proteins > Fatty acid synthase > Component type

This ortholog is acyl-CoA thioesterase.
KEGG ortholog K01073
Symbol: yigI
EC: 3.1.2.-

Genes in model organisms:
- Escherichia coli K-12 MG1655: yigI
- Pseudomonas aeruginosa PAO1: PA5246

Cross-references:
- COG: COG2050

References:
- Schmidt M et al. Escherichia coli YigI is a Conserved Gammaproteobacterial Acyl-CoA Thioesterase Permitting Metabolism of Unusual Fatty Acid Substrates. J Bacteriol 204:e0001422 (2022) PMID:35876515
